Regulon: Cg0454 regulon
Organism: Corynebacterium jeikeium K411
Source: RegPrecise 3
Regulator type: Transcription factor
Regulation mode: repressor
Size: 2 genes in 1 operons
Method: comparative genomics reconstruction; positions are relative to the first gene's start codon
Biological process: Multidrug resistance
Regulator family: TetR
Regulator locus tag: jk1455
Regulog: Cg0454 - Corynebacteriaceae

Regulated operons:
Operon cg0454-cg0455
  Sites: TTGCACTGGATACAA at -84 (score 5.2); TTGCACTGGGTGTAA at -67 (score 5.7)
  cg0454 (jk1455): Predicted drug resistance transcriptional regulator, TetR family
  cg0455 (jk1456): Predicted multidrug:H+ antiporter
